CHMP6: pathway-derived functional interactions
Reactome functional interaction network. Organism: Homo sapiens.

CHMP6 acts on [activation, same complex, shared input] RPS27A, UBA52, UBB, UBC.
CHMP6 acts on [activation] ARL13B, CETN1, CFTR, GABARAP, GABARAPL1, GABARAPL2, HBB, HDAC6, HSPA8, IFT88, MAP1LC3A, MAP1LC3B, MAP1LC3C, PARK7, PCNT, PLIN2, PLIN3, PPIA, RNASE1.
CHMP6 is acted on by [catalysis, same complex, same reaction, shared input] VPS4A.
CHMP6 is acted on by [catalysis, same complex, shared input] CHMP5, VPS4B, VTA1.
CHMP6 is functionally linked, without direction, to [same complex, same reaction, shared input] MVB12A, MVB12B, TSG101, UBAP1, VPS28, VPS37A, VPS37B, VPS37C, VPS37D.
CHMP6 is functionally linked, without direction, to [same complex, same reaction] CHMP1A.
CHMP6 is functionally linked, without direction, to [same complex, shared input] CC2D1B, CHMP2A, CHMP2B, CHMP3, CHMP4A, CHMP4B, CHMP4C, CHMP7, IST1, LEMD2, NEDD4L, PDCD6IP, SNF8, SPAST, VPS25, VPS36.
CHMP6 is functionally linked, without direction, to [same reaction] BECN1, GSDMD, PIK3C3, PIK3R4, UVRAG.